SRM1 (SGD:S000003065)
GO-CAM causal activity model. Organism: Saccharomyces cerevisiae S288C.

Annotated activities:
- SRM1 has guanyl-nucleotide exchange factor activity [PMID 1865879]
- SRM1 acts in ribosomal subunit export from nucleus [PMID 11739405]
- SRM1 acts in poly(A)+ mRNA export from nucleus [PMID 27385342]
- SRM1 acts in protein import into nucleus (input GSP1) [PMID 11024003]
- SRM1 acts in nucleus organization [PMID 8455603]
Other statements:
- SRM1 (located in chromatin) [PMID 16365162]
- SRM1 (located in cytoplasm) [PMID 11024003]
- SRM1 (located in nucleus) [PMID 1865879]